# T-box(Trp) regulon

Organism: Lactobacillus reuteri JCM 1112
Source: RegPrecise 3
Regulator type: RNA regulatory element
Size: 1 genes in 1 operons
Method: comparative genomics reconstruction; positions are relative to the first gene's start codon

Regulated operons:
Operon trpS
  Element: TAAAATTAACTATAT... at -196 (score 37.2)
  trpS (LAR_0194): Tryptophanyl-tRNA synthetase (EC 6.1.1.2) ## type 2

Biological process: Amino acid metabolism
Effector: Trp-tRNA
Regulator family: RF00230
Regulog: T-box(Trp) - Lactobacillaceae
